# integrin beta 7
KEGG ortholog K06590
Symbol: ITGB7

## Pathways
  PI3K-Akt signaling pathway (map04151)
  Focal adhesion (map04510)
  ECM-receptor interaction (map04512)
  Cell adhesion molecules (map04514)
  Integrin signaling (map04518)
  Intestinal immune network for IgA production (map04672)
  Regulation of actin cytoskeleton (map04810)
  Cytoskeleton in muscle cells (map04820)
  Human papillomavirus infection (map05165)
  Transcriptional misregulation in cancer (map05202)
  Hypertrophic cardiomyopathy (map05410)
  Arrhythmogenic right ventricular cardiomyopathy (map05412)
  Dilated cardiomyopathy (map05414)

## Functional classification
  KEGG Orthology (KO) > Brite Hierarchies > Protein families: signaling and cellular processes > Exosome
  KEGG Orthology (KO) > Brite Hierarchies > Protein families: signaling and cellular processes > Cell adhesion molecules
  Exosome > Exosomal proteins > Exosomal proteins of haemopoietic cells  (B-cell, T-cell, DC-cell, reticulocyte, and mast cell)
  Cell adhesion molecules > Integrins > Integrin beta subunits

## Genes in model organisms
  Homo sapiens (human): ITGB7
  Mus musculus (house mouse): Itgb7
  Rattus norvegicus (rat): Itgb7
  Danio rerio (zebrafish): itgb7

## Cross-references
  TC: 9.B.87.1

## References
  Yuan QA et al. Cloning and sequence analysis of a novel beta 2-related integrin transcript from T lymphocytes: homology of integrin cysteine-rich repeats to domain III of laminin B chains. Int Immunol 2:1097-108 (1990) PMID:2083230
  Cicala C et al. The integrin alpha4beta7 forms a complex with cell-surface CD4 and defines a T-cell subset that is highly susceptible to infection by HIV-1. Proc Natl Acad Sci U S A 106:20877-82 (2009) doi:10.1073/pnas.0911796106
